Phospholipid metabolism in Staphylococcus aureus (strain JH1)

Class: Lipid metabolism

Member: Phosphate acyltransferase, gene plsX (SaurJH1_1313), UniProt A6U148, EC 2.3.1.274
  a fatty acyl-[ACP] + phosphate = an acyl phosphate + holo-[ACP] [RHEA:42292]
  Location: Cytoplasm
  Evidence for the pathway: by sequence model
Member: Glycerol-3-phosphate acyltransferase, gene plsY (SaurJH1_1442), UniProt A6U1H4, EC 2.3.1.275
  an acyl phosphate + sn-glycerol 3-phosphate = a 1-acyl-sn-glycero-3-phosphate + phosphate [RHEA:34075]
  Location: Cell membrane; Multi-pass membrane protein
  Evidence for the pathway: by sequence model
